Reaction catalysed:
- (3S)-3-hydroxy-3-methylglutaryl-CoA = acetoacetate + acetyl-CoA
Rhea reactions: (3S)-3-hydroxy-3-methylglutaryl-CoA = acetoacetate + acetyl-CoA (RHEA:24404)
Cofactors recorded on its proteins: a divalent metal cation (6), Mg(2+) (1), Mn(2+) (1)
Pathways recorded on its proteins:
- Metabolic intermediate metabolism; (S)-3-hydroxy-3-methylglutaryl-CoA degradation; acetoacetate from (S)-3-hydroxy-3-methylglutaryl-CoA (15)

Swiss-Prot proteins (15 in 12 organisms):
- Arabidopsis thaliana (Mouse-ear cress): HMGCL (O81027)
- Bacillus subtilis (strain 168): yngG (O34873)
- Bos taurus (Bovine): HMGCL (Q29448)
- Danio rerio (Zebrafish) (Brachydanio rerio): hmgcll1 (A8WG57)
- Gallus gallus (Chicken): HMGCL (P35915)
- Homo sapiens (Human): HMGCLL1 (Q8TB92), HMGCL (P35914)
- Macaca fascicularis (Crab-eating macaque) (Cynomolgus monkey): HMGCL (Q8HXZ6)
- Mus musculus (Mouse): Hmgcll1 (Q8JZS7), Hmgcl (P38060)
- Pongo abelii (Sumatran orangutan) (Pongo pygmaeus abelii): HMGCL (Q5R9E1)
- Pseudomonas aeruginosa (strain ATCC 15692 / DSM 22644 / CIP 104116 / JCM 14847 / LMG 12228 / 1C / PRS 101 / PAO1): liuE (Q9I2A0)
- Pseudomonas mevalonii: mvaB (P13703)
- Rattus norvegicus (Rat): Hmgcll1 (D4A5C3), Hmgcl (P97519)

This is EC 4.1.3.4, hydroxymethylglutaryl-CoA lyase.
Other names: (S)-3-hydroxy-3-methylglutaryl-CoA acetoacetate-lyase; 3-hydroxy-3-methylglutarate-CoA lyase; HMG-CoA lyase
Class: Lyases (EC 4.-.-.-) > Carbon-carbon lyases (EC 4.1.-.-) > Oxo-acid-lyases (EC 4.1.3.-)
